DDX42 (DEAD (Asp-Glu-Ala-Asp) box polypeptide 42)
Signalling relations curated in SPIKE. Organism: Homo sapiens.

Interacts with: U2AF2 (IP) [PMID 16713569]; RECQL5 (IP) [PMID 16169070]; DBP [PMID 15140983]; SF3A2 [PMID 17332742]